Tumor selectivity of several oncolytic viruses
Oncolytic Viruses for Cancer Therapy: Overcoming the Obstacles. Han Hsi Wong, et al. Viruses. 2010 Jan;2(1):78-106. PMC2883714, F1

Mechanisms of tumor selectivity of several oncolytic viruses. The interferon (IFN)/double-stranded RNA-activated protein kinase (PKR) pathway is a natural anti-viral defense system. IFNs produced by infected cells result in the upregulation of PKR. On binding to viral double-stranded RNA (dsRNA), PKR autophosphorylates, which in turn phosphorylates the α subunit of eIF-2. Phosphorylated eIF-2α sequesters eIF-2B, a guanine nucleotide exchange factor. Without eIF-2B, the GDP bound to eIF-2 cannot be exchanged for GTP. As a result eIF-2 is unable to bring the initiator transfer RNA (tRNA) to the 40S ribosomal subunit, and the synthesis of viral protein is inhibited. Inactivated IFN and activated Ras pathways are frequently found in cancer (the latter could inhibit PKR), and some naturally-found viruses can replicate selectively in cancer but not normal cells, including the Newcastle disease virus (NDV) [], reovirus [], vaccinia virus [], and vesicular stomatitis virus (VSV) []. The herpes simplex virus (HSV) protein ICP34.5 interacts with cellular phosphatase 1α to dephosphorylate eIF-2α, leading to synthesis of proteins needed for virus replication. Deletion of gene that encodes for ICP34.5 (RL1) results in selective replication in tumors with a defective IFN/PKR pathway []. The influenza virus NS1-deleted mutant is also dependent on this defective pathway []. Adenoviruses normally produce virus-associated (VA) RNAs to inhibit PKR. As such, engineered VAI-deleted adenovirus (dl331) could replicate selectively in tumors with an activated Ras pathway []. Epstein-Barr virus (EBV) also expresses RNAs similar to VA RNAs and these can complement dl331, resulting in selectivity in EBV-associated tumors [].
